1-(9Z,12Z-octadecadienoyl)-2-(3E-hexadecenoyl)-sn-glycero-3-phospho-(1'-sn-glycerol) (cpd24370) in ModelSEED biochemistry

formula C40H72O10P, charge -1, mass 744.0; SMILES CCCCC/C=C\C/C=C\CCCCCCCC(=O)OC[C@H](COP(=O)([O-])OC[C@@H](O)CO)OC(=O)C/C=C/CCCCCCCCCCCC; InChIKey QKKVMRCIRQQMDU-LUGIZMLVSA-M

Synonyms: 1-18:2-2-trans-16:1-phosphatidylglycerol; 1-linoleoyl-2-(3E)-hexadecenoyl-phosphatidylglycerol; 18:2-t16:1-PG

MetaCyc CPD-2185

Formed in:
- H2O [inside] + ATP [inside] + 1-(9Z,12Z-octadecadienoyl)-2-(3E-hexadecenoyl)-sn-glycero-3-phospho-(1'-sn-glycerol) [inside] => ADP [inside] + Phosphate [inside] + H+ [inside] + 1-(9Z,12Z-octadecadienoyl)-2-(3E-hexadecenoyl)-sn-glycero-3-phospho-(1'-sn-glycerol) [outside] (rxn18211, EC 3.6.3.1)
- 1-(9Z-octadecenoyl)-2-(3E-hexadecenoyl)-sn-glycero-3-phospho-(1'-sn-glycerol) <=> 2 H+ + 1-(9Z,12Z-octadecadienoyl)-2-(3E-hexadecenoyl)-sn-glycero-3-phospho-(1'-sn-glycerol) (rxn23724, EC 1.14.99.-)
- 1-(9Z,12Z-octadecadienoyl)-2-hexadecanoyl-sn-glycero-3-phospho-(1'-sn-glycerol) <=> 2 H+ + 1-(9Z,12Z-octadecadienoyl)-2-(3E-hexadecenoyl)-sn-glycero-3-phospho-(1'-sn-glycerol) (rxn24805, EC 1.14.99.-)
- O2 + 2 H+ + 1-(9Z,12Z-octadecadienoyl)-2-hexadecanoyl-sn-glycero-3-phospho-(1'-sn-glycerol) + 2 Reduced-ferredoxins <=> 2 H2O + 1-(9Z,12Z-octadecadienoyl)-2-(3E-hexadecenoyl)-sn-glycero-3-phospho-(1'-sn-glycerol) + 2 Oxidized-ferredoxins (rxn42477)
- O2 + 2 H+ + 1-(9Z-octadecenoyl)-2-(3E-hexadecenoyl)-sn-glycero-3-phospho-(1'-sn-glycerol) + 2 Reduced-ferredoxins <=> 2 H2O + 1-(9Z,12Z-octadecadienoyl)-2-(3E-hexadecenoyl)-sn-glycero-3-phospho-(1'-sn-glycerol) + 2 Oxidized-ferredoxins (rxn44219)
Consumed in:
- 1-(9Z,12Z-octadecadienoyl)-2-(3E-hexadecenoyl)-sn-glycero-3-phospho-(1'-sn-glycerol) <=> 2 H+ + 1-(9Z,12Z,15Z-octadecatrienoyl)-2-(3E-hexadecenoyl)-sn-glycero-3-phospho-(1'-sn-glycerol) (rxn23726, EC 1.14.99.-)
- O2 + 2 H+ + 1-(9Z,12Z-octadecadienoyl)-2-(3E-hexadecenoyl)-sn-glycero-3-phospho-(1'-sn-glycerol) + 2 Reduced-ferredoxins <=> 2 H2O + 1-(9Z,12Z,15Z-octadecatrienoyl)-2-(3E-hexadecenoyl)-sn-glycero-3-phospho-(1'-sn-glycerol) + 2 Oxidized-ferredoxins (rxn47797)